POU3F2 (POU class 3 homeobox 2)
Homo sapiens, TRRUST v2

Content: regulatory links found by sentence-based text mining and checked by hand

Activated targets (1):
- GNRH1 (gonadotropin releasing hormone 1): PMID 11875100

Repressed targets (1):
- PDE5A (phosphodiesterase 5A): PMID 21215707

Targets, direction not stated (7):
- CDH13 (cadherin 13): PMID 23069940
- DDC (dopa decarboxylase): PMID 9602135
- FABP7 (fatty acid binding protein 7): PMID 21771320
- FOXP2 (forkhead box P2): PMID 23197593
- MITF (melanocyte inducing transcription factor): PMID 18628967
- NKX2-1 (NK2 homeobox 1): PMID 23358112
- PAX3 (paired box 3): PMID 22290434
